# trans-1,3-Dichloropropene
KEGG compound C06609
Also called: trans-3-Chloroallyl chloride

Properties
  Formula: C3H4Cl2
  Exact mass: 109.9690
  Mol weight: 110.97

Reactions
  trans-1,3-Dichloropropene + H2O <=> trans-3-Chloro-2-propene-1-ol + Hydrochloric acid (R05367, EC 3.8.1.5)

Pathways
  Chloroalkane and chloroalkene degradation (map00625)
  Metabolic pathways (map01100)
  Microbial metabolism in diverse environments (map01120)

Cross-references
  CAS: 10061-02-6
  PubChem: 8835
  NIKKAJI: J4.434B
